Curated chemical-gene interactions, Comparative Toxicogenomics Database
Organism: organism not stated

The compound results in decreased activity of protein:
- JAK3 (PMID 14615384)

Compound: WHI P131 (MeSH C116180)
